# EP300-PELP1 complex

Organism: Homo sapiens

## Reactions it takes part in
Proline-, glutamic acid- and leucine-rich protein 1 (PELP1) => EP300-PELP1 complex + CREBBP-PELP1 complex

## Subunits
Histone acetyltransferase p300 (EP300, UniProt Q09472), EC 2.3.1.48. Functions as histone acetyltransferase and regulates transcription via chromatin remodeling. Acetylates all four core histones in nucleosomes. Histone acetylation gives an epigenetic tag for transcriptional activation. Mediates cAMP-gene regulation by binding specifically to phosphorylated CREB protein. Also functions as acetyltransferase for nonhistone targets. Acetylates 'Lys-131' of ALX1 and acts as its coactivator in the presence of CREBBP. Acetylates SIRT2 and is proposed to indirectly increase the transcriptional activity of TP53 through acetylation and subsequent attenuation of SIRT2 deacetylase function. Acetylates HDAC1 leading to its inactivation and modulation of transcription. Acts as a TFAP2A-mediated transcriptional coactivator in presence of CITED2. Plays a role as a coactivator of NEUROD1-dependent transcription of the secretin and p21 genes and controls terminal differentiation of cells in the intestinal epithelium. Promotes cardiac myocyte enlargement. Can also mediate transcriptional repression. Binds to and may be involved in the transforming capacity of the adenovirus E1A protein. In case of HIV-1 infection, it is recruited by the viral protein Tat. Regulates Tat's transactivating activity and may help inducing chromatin remodeling of proviral genes. Acetylates FOXO1 and enhances its transcriptional activity.
Proline-, glutamic acid- and leucine-rich protein 1 (PELP1, UniProt Q8IZL8). Coactivator of estrogen receptor-mediated transcription and a corepressor of other nuclear hormone receptors and sequence-specific transcription factors. Plays a role in estrogen receptor (ER) genomic activity when present in the nuclear compartment by activating the ER target genes in a hormonal stimulation dependent manner. Can facilitate ER non-genomic signaling via SRC and PI3K interaction in the cytosol. Plays a role in E2-mediated cell cycle progression by interacting with RB1. May have important functional implications in ER/growth factor cross-talk. Interacts with several growth factor signaling components including EGFR and HRS. Involved in nuclear receptor signaling via its interaction with AR and NR3C1. May promote tumorigenesis via its interaction with and modulation of several oncogenes including SRC, PI3K, STAT3 and EGFR. Plays a role in cancer cell metastasis via its ability to modulate E2-mediated cytoskeleton changes and cell migration via its interaction with SRC and PI3K. Functions as the key stabilizing component of the Five Friends of Methylated CHTOP (5FMC) complex; the 5FMC complex is recruited to ZNF148 by methylated CHTOP, leading to desumoylation of ZNF148 and subsequent transactivation of ZNF148 target genes.